References for The Ras-related Rab GTPase (RrRG) Family (TC 8.A.248)

Parray, Z.A. (2025). A review on evolution, structural characteristics, interactions, and regulation of the membrane transport protein: The family of Rab proteins. Int J Biol Macromol 296: 139828. [Epub: Ahead of Print]